TCP10: innate immunity interactions
Curated in InnateDB. Organism: Homo sapiens.

APP physically associates with TCP10 (physical association). protein array, PMID 21832049